Gene cluster studied by experiment.
Organism: Salegentibacter sp. Hel_I_6
Genome: NZ_JQNQ01000001.1, 2251021-2277198
Loci: FG27_RS09925-FG27_RS10000 (FG27draft_2042-FG27draft_2057)
Evidence: mass spectrometry, sequence homology analysis, differential gene expression
PMID: 30246424

Genes in order:

FG27_RS09925, 1-1938 (-): CAZyme, GH30
FG27_RS09930, 1948-4428 (-): CAZyme, GH9
FG27_RS09935, 4588-5961 (+): AGE family epimerase/isomerase
FG27_RS09940, 6026-7231 (-): CAZyme, GH27
FG27_RS09945, 7317-9803 (-): glycan-binding surface protein
FG27_RS09950, 9931-11010 (-): hypothetical protein
FG27_RS09955, 11033-12616 (-): transporter, TC 8.A.46.3.2
FG27_RS09960, 12622-15792 (-): transporter, TC 1.B.14.6.1
FG27_RS09965, 16102-17085 (-): CAZyme, GH5_2
FG27_RS09970, 17098-17970 (-): transcription factor, HTH_AraC,HTH_AraC,DBD-SUPERFAMILY + 0035607,DBD-SUPERFAMILY + 0035607
FG27_RS09975, 18179-19300 (+): CAZyme, GH26
FG27_RS09980, 19314-21152 (+): transporter, TC 2.A.21.3.8
FG27_RS09985, 21162-22352 (+): CAZyme, GH130_1
FG27_RS09990, 22353-23546 (+): AGE family epimerase/isomerase
FG27_RS09995, 23543-24805 (+): CAZyme, GH26
FG27_RS10000, 24802-26178 (-): CAZyme, CE20

Together, these records describe beta-mannan degradation locus of Salegentibacter sp. Hel_I_6 (PUL0165).